Organism: Homo sapiens

Complexes listed under this subunit:
- [this subunit], PEX5 [PDB; PDB:4bxu, PDB:2w84, PDB:9gag]
- [this subunit] homodimer complex: [this subunit] [CORUM; PMID 12096124]
- peroxin docking complex: [this subunit], PEX13 [Compleat, ComplexPortal; PMID 20154681, 37165185, 38632234, 14755292, 12667447]

Subunit: PEX14